# nhr
Organism: Homo sapiens
Source: scConnect, type

Members (48):
- AR, ESR1, ESR2, ESRRA, ESRRB, ESRRG, HNF4A, HNF4G, NR0B1, NR0B2, NR1D1, NR1D2, NR1H2, NR1H3, NR1H4, NR1I2, NR1I3, NR2C1, NR2C2, NR2E1, NR2E3, NR2F1, NR2F2, NR2F6, NR3C1, NR3C2, NR4A1, NR4A2, NR4A3, NR5A1, NR5A2, NR6A1, PGR, PPARA, PPARD, PPARG, RARA, RARB, RARG, RORA, RORB, RORC, RXRA, RXRB, RXRG, THRA, THRB, VDR